# SIP3, Sip3p (Saccharomyces cerevisiae S288c)

Lipid-related gene in the LIPID MAPS Proteome Database (LMP007524). Gene ID 855464. UniProt P38717.

Synonyms: -
Alternate names: Sip3p
Similarity: Belongs to the SIP3 family. {ECO:0000305}.
Similarity: Contains 1 PH domain. {ECO:0000255 PROSITE- ProRule:PRU00145}.
Subcellular Location: Membrane; Multi-pass membrane protein.
Subunit: Interacts with SNF1. {ECO:0000269 PubMed:8127709}.
GO function: transcription cofactor activity (IDA)
GO process: positive regulation of transcription from RNA polymerase II promoter (IDA)
GO component: integral component of membrane (IEA)
Domains: Pleckstrin homology domain; Pleckstrin homology-like domain